Pathway figure: Automatic Context-Specific Subnetwork Discovery from Large Interaction Networks
Paper: Automatic Context-Specific Subnetwork Discovery from Large Interaction Networks. Ashis Saha, et al. PLoS One. 2014;9(1):e84227. PMC3877685, F2
Text mining of the figure suggests these Homo sapiens genes: BRAF, C2, C3, CTNNB1, C5, CCND1

Caption: The top rectangle marked by C1 shows that REDPTC and TRK have an indirect effect on the activation of Ras. Ras then activates BRAF, and BRAF phosphorylates MEK which in turn phosphorylates ERK. The result of this path is proliferation survival. This pathway has five connected components (C1–C5). Among them, C2 is actually a subset of C1, and the others are fully disconnected, i.e., there is no significant interaction between any pair of the components.
